Fig6.ode (SBML model, repository matthiaskoenig/sbmlutils)

XPP model
This model was converted from XPP ode format to SBML using sbmlutils-0.1.5a6.
# XPP scripts for Figure 6 of # Maex R, Grinevich VP, Grinevich V, Budygin E, Bencherif M, Gutkin B (2014) # Understanding the role a7 nicotinic receptors play in dopamine efflux # in nucleus accumbens. ACS Chemical Neuroscience 5, 1032-1040. # # Implementation of the so-called desensitization model (drop in dopamine efflux # after TC-7020 administration is caused by desensitization of the a7 receptors), # but with a different parameter setting than in the default model of Fig. 2B.
# More particularly, baseline dopamine is higher (C_basdop 0.5 vs. 0.1), # and the doses of TC-7020 (4 vs. 0.3) and nicotine (500 vs. 5) had to be # enhanced accordingly. Inhibition from GABA-to-DA neurons has a weight of 1 # (4 vs. 0.3).
# Output is accumbal dopamine concentration in microM.
# # Naming conventions # # V_ = membrane voltage of (neuron or neuron population) # R_ = release of (transmitter) # C_ = concentration of (transmitter) # I_ = membrane current of (channel or receptor) # P_ = presynatic membrane current of (receptor) # tau_ = time-constant of # tmin_ = minimum value of time-constant of # tmax_ = maximum value of time-constant of # inf_ = steady-state value of # act_ = level of activation of (receptor) # des_ = level of desensitisation of (receptor) # w_ = weight of # EC50_ = halfmax concentration of steady-state response # Ktau_ = halfmax concentration of time-constant # stim_ = stimulation by
# glu = glutamate or glu-ergic neuron (population) # dop = dopamine or dopamine-ergic neuron (population) # gab = gaba or gaba-ergic neuron (population) # ach = acetylcholine # nic = nicotine # a7 = alpha7-type nicACh receptor # a4b2 = alpha4-beta2-type nicACh receptor # bas = basal #
# Units # time seconds # concentration micromolar
# Transfer functions (input-output) # sigmoid f(x) = 1/(1 + exp(-x)) # halfwave rectification hwr(x) = heav(x) * x # clipped at 0 and 1 clip(x) = (1 + (x-1) * (heav (1-x))) * heav(x) # Hill equation # Hill(x,K,n) = 1 / (1 + (K/x)^n) Hill(x,K,n) = x^n / (x^n + K^n) # competitive Hill ---THIS IS NEW--- compHill(x,y,z,wx,wy,wz,Kx,Ky,Kz,n) = \ (wx * x^n/(x^n + Kx^n * (1 + (y/Ky)^n + (z/Kz)^n))) + \ (wy * y^n/(y^n + Ky^n * (1 + (x/Kx)^n + (z/Kz)^n))) + \ (wz * z^n/(z^n + Kz^n * (1 + (x/Kx)^n + (y/Ky)^n))) # rectangular pulse rect_pulse(t,from,to,amp) = amp * (heav (t-from) - heav (t-to))
# THE MODEL
# We now have two neuron populations sharing inputs from # glu neurons (mostly a7-driven) and through a4b2 receptors. # The parameter coefficients r and s specify the balance # between these inputs.
par s=0.8,r=0.8
# the dynamics of the dopaminergic neuron population V_dop
V_dop' = (-V_dop - I_gab + hwr (I_basDop + s*I_glu + r*I_b2)) / tau_Vdop
par tau_Vdop=0.02,I_basDop=0.1 aux aux_hwr=hwr (I_basDop + s*I_glu + r*I_b2)
# the dynamics of the gaba-ergic neuron population V_gab
V_gab' = (-V_gab + hwr ((1-s)*I_glu + (1-r)*I_b2)) / tau_Vgab
par tau_Vgab=0.02
# the (stationary) glutamatergic input I_glu to dopamine (and GABA)neurons
I_glu = w_glu * clip (V_glu + P_glu)
par w_glu=1,V_glu=0.1
# the (varying) gaba-ergic input I_gab to dopamine neurons
I_gab = w_gab * clip (V_gab + I_basGab)
aux auxI_gab=I_gab
# par w_gab=1.5 par w_gab=1 par I_basGab=-0.05 aux auxI_gab=I_gab
# the presynaptic facilitation of glu input to dopamine (and GABA) neurons
P_glu = P_a7
# the dynamics of presynaptic a7 receptors (same single variable for # glu inputs to dopamine cells in VTA and medium spiny neurons in striatum)
P_a7 = act_a7 * (1 - des_a7)
# aux sen_a7=1-des_a7 aux auxP_a7=P_a7 aux auxact_a7=act_a7 aux auxsen_a7=1-des_a7
# /* activation of alpha7 */
act_a7' = (- act_a7 + inf_actA7) / tau_actA7
inf_actA7 = compHill(C_ach + C_chol, C_nic, C_agA7, \ 1, w_actNicA7, w_actAgA7, \ EC50_A7ach, EC50_A7nic, EC50_A7ag, Hill_actA7)
par EC50_A7=80 par EC50_A7ach=68 par EC50_A7nic=13 par Hill_actA7=1.73 par EC50_A7ag=0.03 par w_actNicA7=0.8 par w_actAgA7=0.3 par tau_actA7=0.005
# /* desensitisation of alpha7 */
des_a7' = (- des_a7 + inf_desA7) / tau_desA7
inf_desA7 = compHill( 0, C_nic, C_agA7, \ 1, 1, 1, \ 1, IC50_A7nic, IC50_A7ag, Hill_desA7)
par IC50_A7nic=1.3 par IC50_A7ag=0.002 par Hill_desA7=2
tau_desA7 = tmin_desA7 + \ tmax_desA7 * (1 - inf_desA7) aux aux_tdA7=tau_desA7
par tmin_desA7=0.05 par tmax_desA7=120
# the dynamics of somatic a4b2 receptors on the soma/dendrite of dopamine neurons
I_b2 = act_b2 * (1 - des_b2)
# aux sen_b2=1-des_b2 aux auxI_b2=I_b2 aux auxact_b2=act_b2 aux auxsen_b2=1-des_b2
# /* activation of alpha4beta2 */
act_b2' = (- act_b2 + inf_actB2) / tau_actB2
inf_actB2 = compHill(C_ach, C_nic, C_agB2, \ 1, w_actNicB2, w_actAgB2, \ EC50_B2ach, EC50_B2nic, EC50_B2ag, Hill_actB2)
par EC50_actB2=30 par EC50_B2ach=30 par EC50_B2ag=30 par EC50_B2nic=0.23 par Hill_actB2=1.05 par w_actNicB2=2 par w_actAgB2=1 par tau_actB2=0.005
# /* desensitisation */
des_b2' = (- des_b2 + inf_desB2) / tau_desB2
inf_desB2 = Hill (C_nic + C_agB2, EC50_desB2, Hill_desB2)
tau_desB2 = tmin_desB2 + \ tmax_desB2 * Hill (Ktau_desB2, C_nic + C_agB2, Htau_desB2) aux aux_tdB2=tau_desB2
par EC50_desB2=0.061 par Hill_desB2=0.5 par tmin_desB2=0.5 par tmax_desB2=600 par Ktau_desB2=0.11 par Htau_desB2=3
# the dynamics of dopamine release AND RE-UPTAKE
R_dop' = (C_basDop * (1 + (V_dop-ss_Vdop) / ss_Vdop) - R_dop) / tau_Rdop - R_dop * Vmax_Rdop / (R_dop + EC50_Rdop)
par tau_Rdop=0.2,P_a7bas=0.01 # the assumed basal DA production, denotated C_basDop, in the absence of re-uptake # par C_basDop=0.1 par C_basDop=0.5 # the following values are from Chen and Budygin 2007 par Vmax_Rdop=1.3 par EC50_Rdop=0.2
# the physiological (ach) and pharmacological (nic) stimuli
# /* acetylcoline */ par C_ach=3 par C_chol=30
# /* nicotine */ stim_nic = bas_nic + rect_pulse (t, 66, 67, dose_Nic) par dose_Nic=500
C_nic_nic' = (-C_nic_nic + stim_nic)/tau1_nic C_nic' = (-C_nic + C_nic_nic)/tau2_nic
par tau1_nic=10,tau2_nic=200,bas_nic=0
# /* alpha7 agonist */ stim_a7 = rect_pulse (t, 36, 37, dose_Aga7) par dose_Aga7=4
C_agA7A7' = (-C_agA7A7 + stim_a7) / tau1_agA7 C_agA7' = (-C_agA7 + C_agA7A7) / tau2_agA7
par tau1_agA7=10,tau2_agA7=200
# /* alpha4 beta2 agonist */ stim_b2 = rect_pulse (t, 60, 61, 0) C_agB2' = (-C_agB2 + stim_b2) / tau_agB2
par tau_agB2=10
# /* calculating the steady-states (in reverse order) */ ss_Ib2 = compHill( C_ach, 0, 0, \ 1, w_actNicB2, w_actAgB2, \ EC50_B2ach, EC50_B2nic, EC50_B2ag, Hill_actB2) ss_Pa7 = compHill( C_ach + C_chol, 0, 0, \ 1, w_actNicA7, w_actAgA7, \ EC50_A7ach, EC50_A7nic, EC50_A7ag, Hill_actA7) ss_Pglu = ss_Pa7 ss_Iglu = w_glu * clip (V_glu + ss_Pglu) ss_Vgab = hwr ((1-s)*ss_Iglu + (1-r)*ss_Ib2) ss_Igab = w_gab * clip (ss_Vgab + I_basGab) ss_Vdop = - ss_Igab + hwr (I_basDop + s*ss_Iglu + r*ss_Ib2) # aux auxss_Vdop=ss_Vdop
# the initial conditions act_a7(0)=0 des_a7(0)=0 act_b2(0)=0 des_b2(0)=0 V_dop(0)=0 V_gab(0)=0 C_nic(0)=bas_nic C_nic_nic(0)=bas_nic
# the numerical parameters @ MAXSTOR=500000 @ BOUNDS=1e+8 @ DT=0.001 @ TOTAL=150 @ xlo=20 @ xhi=120 @ ylo=0 @ yhi=1.2 @ METHOD=rk @ NJMP=20 @ YP=r_dop
done
This file has been produced by sbmlutils.
Copyright © 2017 Matthias Koenig
Redistribution and use of any part of this model, with or without modification, are permitted provided that the following conditions are met:
Redistributions of this SBML file must retain the above copyright notice, this list of conditions and the following disclaimer.
Redistributions in a different form must reproduce the above copyright notice, this list of conditions and the following disclaimer in the documentation and/or other materials provided with the distribution.


Rules and equations
- d(v_dop)/dt = (-v_dop - i_gab + hwr(i_basdop + s * i_glu + r * i_b2)) / tau_vdop
- d(v_gab)/dt = (-v_gab + hwr((1 - s) * i_glu + (1 - r) * i_b2)) / tau_vgab
- d(act_a7)/dt = (-act_a7 + inf_acta7) / tau_acta7
- d(des_a7)/dt = (-des_a7 + inf_desa7) / tau_desa7
- d(act_b2)/dt = (-act_b2 + inf_actb2) / tau_actb2
- d(des_b2)/dt = (-des_b2 + inf_desb2) / tau_desb2
- d(r_dop)/dt = (c_basdop * (1 + (v_dop - ss_vdop) / ss_vdop) - r_dop) / tau_rdop - r_dop * vmax_rdop / (r_dop + ec50_rdop)
- d(c_nic_nic)/dt = (-c_nic_nic + stim_nic) / tau1_nic
- d(c_nic)/dt = (-c_nic + c_nic_nic) / tau2_nic
- d(c_aga7a7)/dt = (-c_aga7a7 + stim_a7) / tau1_aga7
- d(c_aga7)/dt = (-c_aga7 + c_aga7a7) / tau2_aga7
- d(c_agb2)/dt = (-c_agb2 + stim_b2) / tau_agb2
- aux_hwr = hwr(i_basdop + s * i_glu + r * i_b2)
- i_glu = w_glu * clip(v_glu + p_glu)
- i_gab = w_gab * clip(v_gab + i_basgab)
- auxi_gab = i_gab
- p_glu = p_a7
- p_a7 = act_a7 * (1 - des_a7)
- auxp_a7 = p_a7
- auxact_a7 = act_a7
- auxsen_a7 = 1 - des_a7
- inf_acta7 = comphill(c_ach + c_chol, c_nic, c_aga7, 1, w_actnica7, w_actaga7, ec50_a7ach, ec50_a7nic, ec50_a7ag, hill_acta7)
- inf_desa7 = comphill(0, c_nic, c_aga7, 1, 1, 1, 1, ic50_a7nic, ic50_a7ag, hill_desa7)
- tau_desa7 = tmin_desa7 + tmax_desa7 * (1 - inf_desa7)
- aux_tda7 = tau_desa7
- i_b2 = act_b2 * (1 - des_b2)
- auxi_b2 = i_b2
- auxact_b2 = act_b2
- auxsen_b2 = 1 - des_b2
- inf_actb2 = comphill(c_ach, c_nic, c_agb2, 1, w_actnicb2, w_actagb2, ec50_b2ach, ec50_b2nic, ec50_b2ag, hill_actb2)
- inf_desb2 = hill(c_nic + c_agb2, ec50_desb2, hill_desb2)
- tau_desb2 = tmin_desb2 + tmax_desb2 * hill(ktau_desb2, c_nic + c_agb2, htau_desb2)
- aux_tdb2 = tau_desb2
- stim_nic = bas_nic + rect_pulse(t, 66, 67, dose_nic)
- stim_a7 = rect_pulse(t, 36, 37, dose_aga7)
- stim_b2 = rect_pulse(t, 60, 61, 0)
- ss_ib2 = comphill(c_ach, 0, 0, 1, w_actnicb2, w_actagb2, ec50_b2ach, ec50_b2nic, ec50_b2ag, hill_actb2)
- ss_pa7 = comphill(c_ach + c_chol, 0, 0, 1, w_actnica7, w_actaga7, ec50_a7ach, ec50_a7nic, ec50_a7ag, hill_acta7)
- ss_pglu = ss_pa7
- ss_iglu = w_glu * clip(v_glu + ss_pglu)
- ss_vgab = hwr((1 - s) * ss_iglu + (1 - r) * ss_ib2)
- ss_igab = w_gab * clip(ss_vgab + i_basgab)
- ss_vdop = -ss_igab + hwr(i_basdop + s * ss_iglu + r * ss_ib2)
- t = time

Functions
- max(x, y) = {x if x > y; otherwise y}
- min(x, y) = {x if x < y; otherwise y}
- heav(x) = {0 if x < 0; 0.5 if x = 0; 1 if x > 0}
- mod(x, y) = {x - y * ceiling(x / y) if x < 0 xor y < 0; otherwise x - y * floor(x / y)}
- f(x) = 1 / (1 + exp(-x))
- hwr(x) = heav(x) * x
- clip(x) = (1 + (x - 1) * heav(1 - x)) * heav(x)
- hill(x, k, n) = x^n / (x^n + k^n)
- comphill(x, y, z, wx, wy, wz, kx, ky, kz, n) = wx * x^n / (x^n + kx^n * (1 + (y / ky)^n + (z / kz)^n)) + wy * y^n / (y^n + ky^n * (1 + (x / kx)^n + (z / kz)^n)) + wz * z^n / (z^n + kz^n * (1 + (x / kx)^n + (y / ky)^n))
- rect_pulse(t, from, to, amp) = amp * (heav(t - from) - heav(t - to))

Parameters
s = 0.8; r = 0.8; tau_vdop = 0.02; i_basdop = 0.1; tau_vgab = 0.02; w_glu = 1; v_glu = 0.1; w_gab = 1; i_basgab = -0.05; ec50_a7 = 80; ec50_a7ach = 68; ec50_a7nic = 13
hill_acta7 = 1.73; ec50_a7ag = 0.03; w_actnica7 = 0.8; w_actaga7 = 0.3; tau_acta7 = 0.005; ic50_a7nic = 1.3; ic50_a7ag = 0.002; hill_desa7 = 2; tmin_desa7 = 0.05; tmax_desa7 = 120; ec50_actb2 = 30; ec50_b2ach = 30
ec50_b2ag = 30; ec50_b2nic = 0.23; hill_actb2 = 1.05; w_actnicb2 = 2; w_actagb2 = 1; tau_actb2 = 0.005; ec50_desb2 = 0.061; hill_desb2 = 0.5; tmin_desb2 = 0.5; tmax_desb2 = 600; ktau_desb2 = 0.11; htau_desb2 = 3
tau_rdop = 0.2; p_a7bas = 0.01; c_basdop = 0.5; vmax_rdop = 1.3; ec50_rdop = 0.2; c_ach = 3; c_chol = 30; dose_nic = 500; tau1_nic = 10; tau2_nic = 200; bas_nic = 0; dose_aga7 = 4
tau1_aga7 = 10; tau2_aga7 = 200; tau_agb2 = 10; act_a7 = 0; des_a7 = 0; act_b2 = 0; des_b2 = 0; v_dop = 0; v_gab = 0; c_nic = 0; c_nic_nic = 0; r_dop = 0
c_aga7a7 = 0; c_aga7 = 0; c_agb2 = 0

Initial assignments
- c_nic = bas_nic
- c_nic_nic = bas_nic